Barhl1 (MGI:MGI:1859288)
Organism: Mus musculus
Type: Gene Ontology causal activity model

Annotated activities:
- Barhl1 has DNA-binding transcription activator activity, RNA polymerase II-specific; input Barhl1; occurs in SO:0001668 [direct assay: PMID 18212062]
- Barhl1 acts causally upstream of or within neuron migration (occurs in cerebellum internal granule cell layer; results in movement of CNS neuron (sensu Vertebrata)) [mutant phenotype: PMID 15044550]
- Barhl1 acts causally upstream of or within negative regulation of neuron apoptotic process (occurs in cochlea) [mutant phenotype: PMID 12091321]
- Barhl1 acts causally upstream of or within sensory perception of sound [mutant phenotype: PMID 12091321]
- Barhl1 acts causally upstream of or within midbrain development (results in development of superior colliculus) [mutant phenotype: PMID 16752387]
- Barhl1 acts causally upstream of or within positive regulation of transcription by RNA polymerase II [direct assay: PMID 18212062]
- Barhl1 acts causally upstream of or within negative regulation of neuron apoptotic process (occurs in superior colliculus) [mutant phenotype: PMID 16752387]
Other statements:
- Barhl1 (located in nucleus) [direct assay: PMID 18212062]